MNXR194180: reaction in the MetaNetX namespace

Reaction: 3 S-adenosyl-L-homocysteine (MNXM1102167) + fumigermin (MNXM1113175) + 3 CO2 (MNXM13) + A (MNXM35) + 4 CoA (MNXM727276) + H2O (WATER) = acetyl-CoA (MNXM1104266) + AH2 (MNXM1105763) + 3 malonyl-CoA (MNXM1106093) + 3 S-adenosyl-L-methionine (MNXM1363767)
Not balanced or not checked.

The same reaction in each source database:
- Rhea 64012: 3 malonyl-CoA + acetyl-CoA + AH2 + 3 S-adenosyl-L-methionine = fumigermin + A + 3 S-adenosyl-L-homocysteine + 3 CO2 + 4 CoA + H2O
